Regulated entity: UBE2S
Type: protein
Organism: Homo sapiens
Identifier: Q16763
Protein name: Ubiquitin-conjugating enzyme E2 S

Curated causal relations that act on it:
- CDC20 (Cell division cycle protein 20 homolog) up-regulates the activity of UBE2S by binding.
  Evidence (PMID 19822757; Homo sapiens, HeLa cell): Ube2S depends on the cell cycle-dependent association with the APC/C activators Cdc20 and Cdh1 for its activity
- FZR1 (Fizzy-related protein homolog) up-regulates the activity of UBE2S by binding.
  Evidence (PMID 19822757; Homo sapiens): Ube2S depends on the cell cycle-dependent association with the APC/C activators Cdc20 and Cdh1 for its activity
- AKT1 (RAC-alpha serine/threonine-protein kinase) stabilizes UBE2S by phosphorylation at Thr152 (AARARLLtEIHGGAG).
  Evidence (PMID 27593939; Homo sapiens, HEK-293 cell): Mechanistically, Akt1 physically interacted with and phosphorylated UBE2S at Thr 152, enhancing its stability by inhibiting proteasomal degradation.
- XRCC6 (DNA repair protein Ku70) up-regulates the activity of UBE2S by relocalization.
  Evidence (PMID 27593939; Homo sapiens, HEK-293 cell): As shown in Figure 4, we found that Ku70 (Figure 4b) and Ku80 (Figure 4c) co-immunoprecipitated with UBE2S.>Taken together, these results demonstrate that ETO enhances the UBE2S–Ku70 interaction, and UBE2S can be recruited to the same sites of DSBs with Ku70 upon ETO treatment.
- Ub:E1 (UBA1 substrate) (complex: UBA1, Ubiquitin) up-regulates the activity of UBE2S by ubiquitination.
  Evidence (PMID 34199813; Homo sapiens): The ubiquitination process is mediated sequentially by three classes of enzymes consisting of a Ub-activating enzyme E1, a Ub-conjugating enzyme E2, and a Ub ligase E3. Ub is first activated by E1 in an adenosine 5′-triphosphate (ATP)-dependent manner t
- Ub:E1 (UBA6 substrate) (complex: UBA6, Ubiquitin) up-regulates the activity of UBE2S by ubiquitination.
  Evidence (PMID 34199813; Homo sapiens): The ubiquitination process is mediated sequentially by three classes of enzymes consisting of a Ub-activating enzyme E1, a Ub-conjugating enzyme E2, and a Ub ligase E3. Ub is first activated by E1 in an adenosine 5′-triphosphate (ATP)-dependent manner t